Organism: Homo sapiens

Complexes listed under this subunit:
- RAD54L, [this subunit] [KEGG-MEDICUS]

Subunit: RAD54B